Organism: Pseudomonas putida (strain W619)

Sub-pathway: precorrin-2 from uroporphyrinogen III
Step 1 of 1: Siroheme synthase, gene cysG (PputW619_3403), UniProt B1JBD9, EC 2.1.1.107, 1.3.1.76, 4.99.1.4
  uroporphyrinogen III + 2 S-adenosyl-L-methionine = precorrin-2 + 2 S-adenosyl-L-homocysteine + H(+) [RHEA:32459]
  precorrin-2 + NAD(+) = sirohydrochlorin + NADH + 2 H(+) [RHEA:15613]
  siroheme + 2 H(+) = sirohydrochlorin + Fe(2+) [RHEA:24360]
  Evidence for the pathway: by sequence model

Sub-pathway: sirohydrochlorin from precorrin-2
Step 1 of 1: Siroheme synthase, gene cysG (PputW619_3403), UniProt B1JBD9, EC 2.1.1.107, 1.3.1.76, 4.99.1.4
  uroporphyrinogen III + 2 S-adenosyl-L-methionine = precorrin-2 + 2 S-adenosyl-L-homocysteine + H(+) [RHEA:32459]
  precorrin-2 + NAD(+) = sirohydrochlorin + NADH + 2 H(+) [RHEA:15613]
  siroheme + 2 H(+) = sirohydrochlorin + Fe(2+) [RHEA:24360]
  Evidence for the pathway: by sequence model

Sub-pathway: siroheme from sirohydrochlorin
Step 1 of 1: Siroheme synthase, gene cysG (PputW619_3403), UniProt B1JBD9, EC 2.1.1.107, 1.3.1.76, 4.99.1.4
  uroporphyrinogen III + 2 S-adenosyl-L-methionine = precorrin-2 + 2 S-adenosyl-L-homocysteine + H(+) [RHEA:32459]
  precorrin-2 + NAD(+) = sirohydrochlorin + NADH + 2 H(+) [RHEA:15613]
  siroheme + 2 H(+) = sirohydrochlorin + Fe(2+) [RHEA:24360]
  Function: Multifunctional enzyme that catalyzes the SAM-dependent methylations of uroporphyrinogen III at position C-2 and C-7 to form precorrin-2 via precorrin-1. Then it catalyzes the NAD-dependent ring dehydrogenation of precorrin-2 to yield sirohydrochlorin. Finally, it catalyzes the ferrochelation of sirohydrochlorin to yield siroheme.
  Evidence for the pathway: by sequence model

Pathway: siroheme biosynthesis (porphyrin-containing compound metabolism) in Pseudomonas putida (strain W619).
